rEV576 protein, tick
Homo sapiens, Comparative Toxicogenomics Database, MeSH C539676

Interactions in context:
- rEV576 protein, tick binds to and results in decreased activity of C5 protein (PMID 15699138, 17445829)
- rEV576 protein, tick binds to and results in increased stability of and results in decreased activity of C5 protein (PMID 18536718)
